Pathway figure: Interaction of LBR, Rab5, Nup205, and NXF1 in the PI3K/mTOR/AKT signaling pathway
Paper: Comprehending a Killer: The Akt/mTOR Signaling Pathways Are Temporally High-Jacked by the Highly Pathogenic 1918 Influenza Virus. Charlene Ranadheera, et al. EBioMedicine. 2018 Jun;32:142-163. PMC6021456, F7
Automatic matches of the figure's words to Homo sapiens gene names (unchecked): IGF1R, IRS1, PTEN, NXF1, PDK1, LBR, RHEB, TSC1, TSC2, EEF2K, EIF4E, EIF4B, RPS6

Caption: Proposed model for the interaction of LBR, Rab5, Nup205, and NXF1 in the PI3K/mTOR/AKT signaling pathway. The PI3K/mTOR/AKT pathway plays a role in protein and lipid synthesis, metabolic processes and cell survival and proliferation. This pathway is also necessary to promote viral replication. Four cellular proteins have been shown to be differentially regulated during influenza virus infection. We propose that these proteins tie into the PI3K/mTOR/AKT pathway to facilitate viral replication. (1) LBR is a structural component of the nuclear envelope. Activation of LBR causes the destabilization of the nuclear envelope and induction of cell division, affecting active transport of material across the nuclear membrane. (2) LBR has sterol reductase activity, a component necessary for lipid synthesis, and lipogenesis is controlled by this pathway. Rab5 (3) interferes with insulin-mediated activation of PI3K and (4) inhibits mTORC1 activation by sequestering it away from the lysosomal compartment which subsequently affects downstream autophagy regulation. (5) The M2-ion channel of influenza virus has a role in subverting autophagy. (6) Nup205 is a component of the nuclear pore complex and acts as a regulatory gate controlling the size of proteins passing through the nuclear envelope. (7) The viral protein NS1 interacts with NXF1 and inhibits cellular mRNA export from the nucleus. (8) NS1 can also activate PI3K.(9) PI3K, mTOR and AKT activation has been shown to inhibit NFX1-mediated export of cellular mRNAs.
